Curated chemical-gene interactions, Comparative Toxicogenomics Database
Organism: Rattus norvegicus

The compound results in increased expression of mRNA:
- Ctnnb1 (PMID 20501703)

Interactions in context:
- the compound inhibits the reaction [Dexamethasone results in increased expression of CEBPB mRNA] (PMID 20501703)
- Dexamethasone inhibits the reaction [the compound results in increased expression of CTNNB1 mRNA] (PMID 20501703)
- the compound inhibits the reaction [Dexamethasone results in increased expression of CYP2E1 mRNA] (PMID 20501703)

Compound: 2-amino-4-(3,4-(methylenedioxy)benzylamino)-6-(3-methoxyphenyl)pyrimidine (MeSH C581356)
